MNXR120138: reaction in the MetaNetX namespace

Reaction: a lineolate-L-ornithyl-[acp] (MNXM148317) + H(+) (MNXM1) + ADP (MNXM40333) + phosphate (MNXM9) = a linoleyl-[acp] (MNXM148325) + ATP (MNXM3) + L-ornithine (MNXM741175)
Mass and charge balanced.
EC numbers: 6.3.2

The same reaction in each source database:
- MetaCyc RXN-16500: a linoleyl-[acp] + L-ornithine + ATP => a lineolate-L-ornithyl-[acp] + ADP + phosphate + H+
- ModelSEED rxn47385: ATP + Ornithine + CPD-17732 = ADP + Phosphate + H+ + CPD-17733
